Drug: Flumethrin (BAN)
KEGG drug D07970
Also called: Bayticol (TN)

Properties:
* Formula: C28H22Cl2FNO3
* Exact mass: 509.0961
* Mol weight: 510.38

Efficacy:
* Insecticide (veterinary), Sodium channel modulator

Targets:
* voltage-gated sodium channel

Comment:
* veterinary medicine
* Pyrethroid (pyrethrin derivative)

Cross-references:
* CAS: 69770-45-2
* PubChem: 96024665
* LigandBox: D07970
* NIKKAJI: J318.038G
